Pathway figure: Fine-Tuning of the Kaposi’s Sarcoma-Associated Herpesvirus Life Cycle in Neighboring Cells through the RTA-JAG1-Notch Pathway
Paper: Fine-Tuning of the Kaposi’s Sarcoma-Associated Herpesvirus Life Cycle in Neighboring Cells through the RTA-JAG1-Notch Pathway. Shasha Li, et al. PLoS Pathog. 2016 Oct;12(10):e1005900. PMC5070770, F8
Candidate Homo sapiens genes, from OCR of the figure and alias matching: LEF1, TLE2, NOTCH1, JAG1, HEY1

Caption: RTA up-regulates JAG1 expression by disrupting LEF1/TLE suppressive complex via competitively binding with LEF1. Elevated membrane-bound JAG1 in RTA expressing cells interacts with Notch receptors and subsequently activates Notch signaling by producing higher level of Notch Intracellular Domain (ICN) in neighboring cells. Notch downstream effector Hes1 is up-regulated in response to activated Notch signaling. Hes1 directly binds and suppresses RTA and lytic gene promoters which in turn inhibits KSHV reactivation in the context of a specific microenvironment that drives lytic replication.
